Pathway: acetyl-CoA biosynthesis
Organism: Streptococcus pneumoniae (strain Hungary19A-6)

Class: Metabolic intermediate biosynthesis

Sub-pathway: acetyl-CoA from acetate
Step 1 of 2: Acetate kinase, gene ackA (SPH_2197), UniProt B1I9A0, EC 2.7.2.1
  acetate + ATP = acetyl phosphate + ADP [RHEA:11352]
  Cofactors: Mg(2+), Mn(2+)
  Location: Cytoplasm
  Function: Catalyzes the formation of acetyl phosphate from acetate and ATP. Can also catalyze the reverse reaction.
  Evidence for the pathway: by sequence model
